Organism: Homo sapiens
Source: UniProt tissue, tissue

Members (3):
- ARHGEF4, REG4, SPATA13

Category: Most colorectal tumors